(1S)-1,25-dihydroxy-24-oxocalciol (cpd39884) in ModelSEED biochemistry

formula C27H42O4, charge 0; SMILES C=C1/C(=C\C=C2/CCC[C@]3(C)[C@@H]([C@H](C)CCC(=O)C(C)(C)O)CC[C@@H]23)C[C@@H](O)C[C@@H]1O; InChIKey BWFQMABKLLTETH-YGQRWWDYSA-N

Synonyms: (1S,3R,5Z,7E)-1,3,25-trihydroxy-9,10-secocholesta-5,7,10-trien-24-one; 1,25-Dihydroxy-24-oxo-vitamin D3; 1,25-Dihydroxy-24-oxocholecalciferol; 1alpha,25-dihydroxy-24-oxocholecalciferol; 1alpha,25-dihydroxy-24-oxovitamin D3; 24-Kdhvd3; 24-Keto-1,25-dihydroxyvitamin D3; 24-oxo-1alpha,25(OH)2D3

ChEBI 47812

Formed in:
- O2 + 2 H+ + 2 Reduced adrenodoxin + calcitetrol <=> 2 H2O + 2 Oxidized adrenodoxin + (1S)-1,25-dihydroxy-24-oxocalciol (rxn49656)
- O2 + 2 H+ + 2 Reduced adrenodoxin + 25-hydroxy-24-oxocalciol <=> H2O + 2 Oxidized adrenodoxin + (1S)-1,25-dihydroxy-24-oxocalciol (rxn52743)
Consumed in:
- O2 + 2 H+ + 2 Reduced adrenodoxin + (1S)-1,25-dihydroxy-24-oxocalciol <=> H2O + 2 Oxidized adrenodoxin + (1S)-1,23,25-trihydroxy-24-oxocalciol (rxn49657)